Organism: Homo sapiens

Steps:

(1) MPP5 binds SARS-CoV-1 E pentamer
MAGUK p55 subfamily member 5 (MPP5, also known as PALS1), a tight junction‑associated protein, is a member of the CRUMBS3:MPP5:PATJ polarity complex, which is crucial for the establishment and maintenance of epithelial polarity in mammals. MPP5 has multiple protein‑protein interaction domains including a PSD‑95/Dlg/ZO‑1 (PDZ) domain. A functional PDZ domain‑binding motif has been identified at the carboxy‑terminus of severe acute respiratory syndrome coronavirus type 1 (SARS‑CoV‑1) envelope (E) protein (Teoh KT et al. 2010; Jimenez‑Guardeño JM et al. 2014). SARS‑CoV‑1 E is abundantly expressed inside the infected cell and is involved in pathogenic viral mechanisms (Venkatagopalan P et al. 2015). Infection of mice with recombinant viruses lacking an E protein PDZ domain‑binding motif was associated with decreased expression of inflammatory cytokines and increased survival (Jimenez‑Guardeño JM et al. 2014). SARS‑CoV‑1 E was found to interfere with host PDZ‐dependent interactions of MPP5, thus favoring viral replication (Teoh KT et al. 2010). Coimmunoprecipitation and pull‑down assays showed that the viral E protein interacted with MPP5 in human embryonic kidney 293T (HEK293T) and African green monkey kidney Vero E6 cells (Teoh KT et al. 2010). The last four carboxy‑terminal amino acids (DLLV) of E interacted with the PDZ domain of MPP5 (Teoh KT et al. 2010). Immunofluorescence assay showed that MPP5 was mainly localized at cell‑cell junctions in monolayers of non infected Vero E6 cells, while the binding of SARS‑CoV‑1 E to MPP5 (PALS1) redistributed MPP5 from the tight junctions of the lung epithelium to the ER‑Golgi intermediate compartment (ERGIC) where E assembles in SARS‑CoV‑1‑infected cells (Teoh KT et al. 2010). Ectopic expression of E in Madin‑Darby canine kidney II (MDCKII) epithelial cells altered cyst morphogenesis, delayed formation of tight junctions, affected cell polarity, and modified the subcellular distribution of PALS1, in a PDZ‑binding motif‑dependent manner (Teoh KT et al. 2010). These findings suggest that SARS‑CoV‑1 E interacts with MPP5 (PALS1) and most likely retains MPP5 at the virus assembly site in mammalian cells. However, the relevance of this interaction during virus infection and its impact on virulence in vivo was not tested.
A sequence comparison of the E proteins of the pathogenic human CoVs, SARS‑CoV‑1, MERS‑CoV, and SARS‑CoV‑2, demonstrated a very high sequence similarity between SARS‑CoV‑1 E and SARS‑CoV‑2 E (Grifoni A et al. 2020; Schoeman D & Fielding BC 2020; Hassan SS et al. 2020). This similarity is not shared with the MERS‑CoV E protein (Schoeman D & Fielding BC 2020). In silico modelling analyses of E proteins conformation and docking suggested a strengthened binding of SARS‑CoV‑2 E protein with the tight junction‑associated MPP5 protein (De Maio F et al. 2020). Equilibrium and kinetic binding experiments between peptides mimicking the E protein of SARS‑CoV‑1 and SARS‑CoV‑2 and the PDZ domain of MPP5 further support that the binding affinity of SARS‑CoV‑2 E protein for MPP5 is increased compared to SARS-CoV-1 E protein (Toto A et al. 2020).
Inputs: Ub-3xPalmC-E pentamer + MPP5 (PALS1)
Outputs: MMP5:SARS-CoV-1 E protein
Takes place in: endoplasmic reticulum-Golgi intermediate compartment membrane
Where:
  Ub-3xPalmC-E pentamer = complex of 5 Ub-3xPalmC-E
  Ub-3xPalmC-E: with palmitoylated-L-cysteine at 40, palmitoylated-L-cysteine at 43, palmitoylated-L-cysteine at 44, ubiquitinylated lysine at 63
  MMP5:SARS-CoV-1 E protein = complex of Ub-3xPalmC-E pentamer, MPP5 (PALS1)
References, PMID: 33013759, 32891874, 32927009, 32183941, 25122212, 20861307, 25726972, 32822073

Participating genes (1): PALS1
Severe acute respiratory syndrome-related coronavirus genes: E

These steps make up the pathway: SARS-CoV-1 targets PDZ proteins in cell-cell junction
Reactome R-HSA-9692912

Parent pathway: SARS-CoV-1-host interactions

PDZ domains are protein‑protein recognition sequences, consisting of 80–90 amino acids that bind to a PDZ‑binding motif (PBM), usually located at the carboxy‑terminus of a target protein (Hung AY & Sheng M 2002; Gerek ZN et al. 2009; Munz M et al. 2012). Proteins containing PDZ domains are typically found in the cell cytoplasm or in association with the plasma membrane and play a role in cell‑cell junction formation, establishment of cellular polarity, and signal transduction pathways. The multidomain structure of PDZ-containing proteins enables them to interact with multiple binding partners simultaneously, thereby assembling larger protein complexes (Harris BZ & Lim WA 2001). Viruses also encode PBM-containing proteins that bind to cellular PDZ proteins. Viral PBMs target cellular PDZ-containing proteins involved in tight junction formation, cell polarity establishment, and apoptosis (Javier RT & Rice AP 2011).
References, PMID: 23133356, 11591811, 21775458, 20861307, 11741967, 19585657